A compound

Properties
* Formula: C6H10N2O3SR2

Reactions
* [F-actin]-L-methionine + NADPH + Oxygen + H+ <=> this compound + NADP+ + H2O (R11425, EC 1.14.13.225)

This compound is [F-actin]-L-methionine-(R)-S-oxide.
KEGG compound C21378

Cross-references
* PubChem: 319902608
